Predicted human protein complexes, hu.MAP 2.0, confidence level 5 of 5 (1 is the highest)

Complex 04017: WRAP53, PRKCSH
Complex 04018: PGM2L1, UPP1, CUTA
Complex 04021: RPGRIP1, ZMYM3, NEK4, IPO5
Complex 04022: TGIF2LY, TGIF2LX, LRP6, OGFR
Complex 04023: SPATA22, XPNPEP3, NEFM, SYNM, SYNC, NEFL, NEFH, INA, VIM, NES, DES
Complex 04024: FAAP24, FANCM, CENPX
Complex 04027: CLOCK, BMAL2, BMAL1, MANEA, NPAS2, OLFM1, CIPC
Complex 04030: TNFSF11, ATP5MC1, B4GALT3, BTN3A3, BTN3A1, BTN3A2, LINC01667
Complex 04031: FAM174A, HSD17B6, SLC49A4, TMEM168, ATP2B4, SFT2D3, ATP2B1, ATP2B3, ATP2B2, DGAT1, LEMD2, MPC1, MAOB, MPC2, APOD, GPAM, NRM
Complex 04032: MACIR, STK16
Complex 04035: RAP1GDS1, PLEKHB1, DIRAS2, UNC13B, DIRAS1, RAP1A, UBTF
Complex 04045: GPATCH1, ZBTB49, ZNF140, SH2B2, DHX35, RIMS4, WDR83, USB1, EXO1
Complex 04046: GALK2, GALM
Complex 04052: BLVRB, RAC2, RAC1, RAC3
Complex 04053: DNAH14, H2BC17, CETN2, CETN3, XPC
Complex 04055: METTL23, CTNNBL1, C1orf52, CWF19L2, CCDC12, AKAP12, PRPF19, ZNF830, KNSTRN, FAM32A, CRNKL1, CWC15, BUD31, SENP6, RAB43, BCAS2, PLRG1, CDC40, RIOX2, LINS1, RBM22, ZDBF2, GCC1, SYF2, TPPP, SDE2, ISY1, SLU7, ESS2, XAB2, NEMF, SNW1, PPIE, AQR
Complex 04058: GSTM4, GSTM3, GSTM2, GSTM5, SLBP
Complex 04061: NID2, LYG2
Complex 04065: ITGA6, ITGAV, ITGA3, ITGB1, ITGA2, ITGA1, FZD6
Complex 04066: CHMP4C, SRM
Complex 04067: MCCC2, MCCC1, DPP9, GFM1
Complex 04073: FOXR1, MYC
Complex 04079: H4C1;H4C2;H4C3;H4C4;H4C5;H4C6;H4C8;H4C9;H4C11;H4C12;H4C13;H4C14;H4C15;H4C16, H3C1;H3C2;H3C3;H3C4;H3C6;H3C7;H3C8;H3C10;H3C11;H3C12, FBLIM1, CHAF1A, TMCC2, UBR7, H3-2, H3C1
Complex 04081: EPS15L1, CCDC32, AP2S1, AP2A2, EPS15
Complex 04082: ANKHD1, NPRL3, HOXC4, FGF3
Complex 04083: TMEM106B, DNAJC16, TMEM87B, TMEM8B, SCARB1, ITGA4, BTNL8, LNPEP, GLRB, ATRN, PTK7
Complex 04086: RAPGEF5, ANK3, ANK1, CHL1, ANK2
Complex 04089: NDUFAF1, NDUFC2, ECSIT
Complex 04094: ZFC3H1, CCSER1, TBC1D1, SMYD2
Complex 04096: FBXO42, ZNF589, NOTCH1, ZNF268, RAB28, MAML1, RBPJ
Complex 04097: ADAMTS1, PRSS50, ENPP7, SFRP4, TUBB1, PRSS46P
Complex 04098: NUP153, KPNA1, CDCA2, NUP50, KPNA5, RNGTT, KPNA6, KIFC1, KPNA2, RNMT
Complex 04102: ARRDC1, ITCH
Complex 04103: ZNF579, RSPO1, C1QBP, LBR
Complex 04105: CACNB2, CACNB1, CACNB4, CACNB3, CBARP
Complex 04106: ARHGAP39, PIK3AP1, CASKIN2, SEMA6A, NHSL2, MINK1, NHSL1, WIPF2, RAPH1, WIPF1, WIPF3, WNT7A, WASL, DOK1, NCK2, TNK2, CBLB, NCK1, TNIK, ABL2, MEA1, SHB, CBL
Complex 04107: IDH3B, IDH3A, PCBD1, IDH3G, GCNT4
Complex 04110: CCDC102A, HSPBAP1, MAGEB6, MAGEA1, MAGEB3, MAGEB4, ANKHD1, RAD54B, SPAG1, FBXL18
Complex 04111: IMPA2, LRG1, CYCS
Complex 04116: IFNA1;IFNA13, IFNA10, IFNA16, IFNA17, ISG15, IFNA6, IFNA5, IFNA2, IFNA1